A compound

[Properties]
* Formula: C6H9NO4
* Exact mass: 159.0532
* Mol weight: 159.14

[Reactions]
* ATP + this compound + Ammonia <=> AMP + Diphosphate + 4-Methylene-L-glutamine (R02711, EC 6.3.1.7)
* 4-Methylene-L-glutamine + H2O <=> this compound + Ammonia (R02712, EC 3.5.1.67)
* this compound <=> 4-Methylene-2-oxoglutarate (R02713)

[Pathways]
* C5-Branched dibasic acid metabolism (map00660)

This compound is 4-Methylene-L-glutamate.
KEGG compound C00651

[Cross-references]
* PubChem: 3922
* ChEBI: 48031
* NIKKAJI: J479.213K
